Reaction: (9E)-tetradecenoic acid + H(+) + 1-(7Z-tetradecenoyl)-sn-glycero-3-phosphate(2-) = 1,2-ditetradec-7-enoyl-sn-glycerol 3-phosphate + H2O
Mass and charge balanced.
Compounds:
- (9E)-tetradecenoic acid (MNXM1364443; chebi:131381), C14H26O2, charge 0, SMILES CCCC/C=C/CCCCCCCC(=O)O
- H(+) (MNXM1; mnx:PROTON), H, charge 1, SMILES [H+]
- 1-(7Z-tetradecenoyl)-sn-glycero-3-phosphate(2-) (MNXM91053; chebi:234301), C17H31O7P, charge -2, SMILES CCCCCC/C=C\CCCCCC(=O)OC[C@@H](O)COP(=O)([O-])[O-]
- 1,2-ditetradec-7-enoyl-sn-glycerol 3-phosphate (MNXM90512; biggM:pa141), C31H56O8P, charge -1, SMILES CCCCCCC=CCCCCCC(=O)OCC(COP(=O)([O-])O)OC(=O)CCCCCC=CCCCCCC
- H2O (WATER; mnx:WATER), H2O, charge 0, SMILES [H]O[H]

The same reaction in each source database:
- BiGG: 1-tetradec-7-enoyl-sn-glycerol 3-phosphate + H+ + Tetradecenoate (n-C14:1) = H2O H2O + 1,2-ditetradec-7-enoyl-sn-glycerol 3-phosphate

Names: Phospholipase A2 (phosphatidate, n-C14:1) (periplasm); phospholipase A2
EC numbers: 3.1.1.4 (phospholipase A2)
Source identifiers: BiGG PLIPA2A141pp
MetaNetX MNXR102991
